Tsc2: innate immunity interactions
Curated in InnateDB. Organism: Mus musculus.

Complex of 3 interactors (physical association). coimmunoprecipitation, fibroblast, embryonic fibroblast cell line, PMID 17658474
Rictor interacts with Tsc2 (physical association). anti tag coimmunoprecipitation, embryonic fibroblast cell line, PMID 18411301
SFN interacts with Tsc2 (physical association). pull down, fibroblast, embryonic fibroblast cell line, PMID 12438239
Tsc2 interacts with Cdkn1b (physical association). coimmunoprecipitation, embryonic fibroblast cell line, PMID 15355997; coimmunoprecipitation, fibroblast, embryonic fibroblast cell line, PMID 17470459; affinity chromatography technology, PMID 15355997
Tsc2 interacts with Herc1 (physical association). coimmunoprecipitation, brain, PMID 16464865
Tsc2 interacts with Mapkap1 (physical association). anti tag coimmunoprecipitation, embryonic fibroblast cell line, PMID 18411301
Tsc2 interacts with Mtor (physical association). anti tag coimmunoprecipitation, embryonic fibroblast cell line, PMID 18411301
Tsc2 interacts with Ppp1r15a (physical association). coimmunoprecipitation, embryonic fibroblast cell line, PMID 17273797
Tsc2 interacts with Ppp2ca (physical association). pull down, fibroblast, embryonic fibroblast cell line, PMID 17163575; coimmunoprecipitation, fibroblast, embryonic fibroblast cell line, PMID 17163575
Tsc2 interacts with Tsc1 (physical association). coimmunoprecipitation, embryonic fibroblast cell line, PMID 18411301; coimmunoprecipitation, brain, PMID 17355907; affinity chromatography technology, brain, PMID 14561707; coimmunoprecipitation, skeletal muscle myoblast, myoblast cell line, PMID 16760336; affinity chromatography technology, PMID 17658474; affinity chromatography technology, PMID 11290735; affinity chromatography technology, PMID 17355907
Tsc2 interacts with Ywhag (physical association). affinity chromatography technology, brain, PMID 14561707
YWHAE interacts with Tsc2 (physical association). pull down, fibroblast, embryonic fibroblast cell line, PMID 12438239
YWHAG interacts with Tsc2 (physical association). pull down, fibroblast, embryonic fibroblast cell line, PMID 12438239